Curated chemical-gene interactions, Comparative Toxicogenomics Database
Organism: Suncus murinus

Effects on cell and tissue processes:
- the compound results in decreased regulation of blood pressure, in Blood Vessels (PMID 8341030)
- the compound results in increased regulation of heart rate, in Heart (PMID 8341030)

Compound: Isoproterenol (MeSH D007545)
